ROCK1 (Homo sapiens): relations recorded in PhosphoSitePlus

ROCK1 changes the state of EZR [PMID 1643657, 8858161, 9265657, 9456324, 10893267, 10970850 and 54 more]; LIMK1 [PMID 10559936, 10652353, 11018042, 11784854, 12034774, 12123613 and 21 more]; LIMK2 [PMID 10652353, 11018042, 11171090, 12034774, 12123613, 12778124 and 12 more]; MSN [PMID 1643657, 8858161, 9265657, 9456324, 9516463, 10480873 and 30 more]; PPP1R12B [PMID 8662509, 9354661, 10579722, 11331307, 11942626, 16431080 and 5 more]; PTEN [PMID 15793569]; RDX [PMID 1643657, 8858161, 9265657, 9456324, 11146558, 14504278 and 19 more]; SLC9A1 [PMID 9707430, 12397581, 25578862, 27555478].
ROCK1 controls phosphorylation of ADD1 [PMID 10209029, 10579722, 15910744, 24668294, 25954875]; AQP2 [PMID 22778181, 28710278, 29145196, 32486031, 32529500]; ARHGAP19 [PMID 18669648, 20736484, 21712546, 22115753, 22496350, 22617229 and 10 more]; ARHGAP24 [PMID 16862148, 22617229, 23186163, 23312004, 24719451, 26359494 and 1 more]; ARHGAP35 [PMID 16083285, 18669648, 19103606, 19276368, 19362540, 19651622 and 29 more]; DAPK3 [PMID 15611134, 17158456, 20854903, 31693874]; DES [PMID 12686604, 23312004, 24275569, 24670416]; DPYSL2 [PMID 10818093, 21421798, 22443207, 25147500, 29926835, 32019603 and 3 more]; EZR [PMID 10893267, 10970850, 11146558, 14504278, 14993232, 15197272 and 49 more]; FHOD1 [PMID 15051728, 18239683, 21106951, 21712546, 22673903, 23882029 and 1 more]; GFAP [PMID 8647894, 9099667, 11918673, 12177195, 12686604, 19170683 and 4 more]; H3C1 [PMID 6281254, 10856237, 10911985, 10949293, 11314006, 11441012 and 183 more]; H3C10 [PMID 6281254, 10856237, 10911985, 10949293, 11314006, 11441012 and 183 more]; H3C11 [PMID 6281254, 10856237, 10911985, 10949293, 11314006, 11441012 and 183 more]; H3C12 [PMID 6281254, 10856237, 10911985, 10949293, 11314006, 11441012 and 183 more]; H3C2 [PMID 6281254, 10856237, 10911985, 10949293, 11314006, 11441012 and 183 more]; H3C3 [PMID 6281254, 10856237, 10911985, 10949293, 11314006, 11441012 and 183 more]; H3C4 [PMID 6281254, 10856237, 10911985, 10949293, 11314006, 11441012 and 183 more]; H3C6 [PMID 6281254, 10856237, 10911985, 10949293, 11314006, 11441012 and 183 more]; H3C7 [PMID 6281254, 10856237, 10911985, 10949293, 11314006, 11441012 and 183 more]; H3C8 [PMID 6281254, 10856237, 10911985, 10949293, 11314006, 11441012 and 183 more]; KCNK3 [PMID 18516069, 21357689, 21838752]; LIMK1 [PMID 10559936, 10652353, 11018042, 11784854, 12123613, 12778124 and 19 more]; LIMK2 [PMID 10652353, 11018042, 11171090, 12123613, 12778124, 16219803 and 10 more]; MAPK8IP3 [PMID 19036714, 20886841, 21983960, 22617229, 23749302, 23911959 and 4 more].
ROCK1 controls phosphorylation of MARCKS [PMID 1650359, 9808756, 11120772, 11162562, 16116087, 17081983 and 13 more]; MSN [PMID 9516463, 10480873, 11146558, 14504278, 15634677, 15676024 and 25 more]; MYL12B [PMID 2966156, 3079756, 3839510, 8702756, 9619630, 10233893 and 85 more]; MYL9 [PMID 2966156, 3036866, 3079756, 3839510, 8702756, 9619630 and 82 more]; NOS3 [PMID 10671564, 11292821, 11397791, 12511559, 12574113, 12644458 and 33 more]; NR3C1 [PMID 33744286]; PAWR [PMID 25884760, 31834925]; PFN1 [PMID 18573880, 22479341, 25084196, 25681442, 30814249]; PPP1R12A [PMID 8662509, 9354661, 10579722, 10926869, 11331307, 11384979 and 72 more]; PPP1R12B [PMID 16431080, 20736484, 22937917, 23186163, 24275569]; PRMT5 [PMID 28074910, 36232624]; PTEN [PMID 15793569]; PTK2 [PMID 9182576, 10744763, 15247219, 16760434, 17096371, 20519501]; RDX [PMID 11146558, 14504278, 15676024, 17447891, 19255442, 19395553 and 14 more]; RND3 [PMID 15775972, 21712546, 23622247, 24719451, 32041905]; SCRIB [PMID 17081983, 18212344, 18669648, 19276368, 20068231, 20071362 and 38 more]; SLC9A1 [PMID 25578862, 27555478]; SOX9 [PMID 10805756, 11120880, 15889150, 19470758, 20039424, 21818404 and 5 more]; TPPP [PMID 17693641, 18220336, 18510355, 18669648, 20068231, 20166139 and 12 more]; VIM [PMID 9565595, 14762106, 15676024, 16674116, 18653473, 18669648 and 25 more].
ROCK1 has its phosphorylation controlled by PRKCI [PMID 20686112, 20736484, 21685893, 21983960, 23312004, 23749302 and 6 more].